PPT1: pathway-derived functional interactions
Reactome functional interaction network. Organism: Homo sapiens.

- PPT1 is acted on by [expression control] HIF1A.